4-hydroxy-3-methylbut-2-en-1-yl diphosphate synthase (flavodoxin) (gene ISPG, UniProt Q9ZLL0, HMDBP12190); also called 1-hydroxy-2-methyl-2-(E)-butenyl 4-diphosphate synthase

Organism: Helicobacter pylori J99
EC: 1.17.7.3
Specific function: Converts 2C-methyl-D-erythritol 2,4-cyclodiphosphate (ME-2,4cPP) into 1-hydroxy-2-methyl-2-(E)-butenyl 4-diphosphate.
Domains: GcpE (PF04551)

Pathways:
Biosynthesis of secondary metabolites (map01110); isopentenyl diphosphate biosynthesis via DXP pathway; Terpenoid backbone biosynthesis (map00900)

Associated metabolites:
2-C-Methyl-D-erythritol

Gene Ontology:
Biological process: terpenoid biosynthetic process; isopentenyl diphosphate biosynthetic process, methylerythritol 4-phosphate pathway
Molecular function: 4 iron, 4 sulfur cluster binding; iron ion binding; 4-hydroxy-3-methylbut-2-en-1-yl diphosphate synthase activity

References:
PMID 9923682